Organism: Homo sapiens

Subunits:
Estrogen receptor (ESR1, UniProt P03372). Nuclear hormone receptor. The steroid hormones and their receptors are involved in the regulation of eukaryotic gene expression and affect cellular proliferation and differentiation in target tissues. Can activate the transcriptional activity of TFF1
Transcription factor AP-1 (JUN, UniProt P05412). Transcription factor that recognizes and binds to the enhancer heptamer motif 5'-TGA[CG]TCA-3'. Promotes activity of NR5A1 when phosphorylated by HIPK3 leading to increased steroidogenic gene expression upon cAMP signaling pathway stimulation. Involved in activated KRAS-mediated transcriptional activation of USP28 in colorectal cancer (CRC) cells (PubMed:24623306). Binds to the USP28 promoter in colorectal cancer (CRC) cells (PubMed:24623306).

Enzyme or complex: ER-alpha-c-Jun complex